Candidate Homo sapiens genes, from OCR of the figure and alias matching: WDTC1

Caption: Schema of the metabolic pathway of glucose and 18-F-fluorodeoxyglucose in cells. fluorodeoxyglucose has the same pathway as glucose up to the phosphorylation process, and does not progress further. Most malignant cells are known to have overexpression of the glucose transporter (*) and low activity of phosphatase(**).
Paper: FDG-PET for hepatobiliary and pancreatic cancer: Advances and current limitations. Koji Murakami. World J Clin Oncol. 2011 May 10;2(5):229-236. PMC3100499, Figure 1
Pathway figure: Schema of the metabolic pathway of glucose and 18-F-fluorodeoxyglucose in cells
